NPTXR
Organism: Homo sapiens
Protein name: Neuronal pentraxin receptor

Ligands in cell-cell communication lists:
NPTX2 (Neuronal pentraxin-2): listed by CellTalkDB, ConnectomeDB2025, LIANA consensus, NicheNet v2; PMID 31969807, 30833544, 9261167
NPTX1 (Neuronal pentraxin-1): listed by CellTalkDB, ConnectomeDB2025, LIANA consensus; inferred from the human pair; PMID 31969807, 9261167